Possible Homo sapiens genes, matched automatically to the figure's text: PRR9, PRR7, PRR5

Caption: A model of the regulation of DREB1 expression under circadian control. PIF7 binds to the G-box sequence in the promoter regions of DREB1B and DREB1C and represses their expression under circadian control. PIF7 forms both homodimers and heterodimers with other PIFs, such as PIF4, in Arabidopsis cells. These other PIFs may function redundantly to repress the expression of these DREB1 genes. PIF7 activity is regulated by one of its binding partners, TOC1, downstream of PRR9, PRR7, and PRR5 (). PIF7 also interacts with and is regulated by PhyB. Another transcriptional regulatory pathway is expected to exist downstream of PRR9, PRR7, and PRR5 to repress the expression of DREB1A. Thus, the expression of DREB1s is repressed by the central oscillator under the unstressed conditions. TFs, Transcription factors.
Paper: The Phytochrome-Interacting Factor PIF7 Negatively Regulates DREB1 Expression under Circadian Control in Arabidopsis. Satoshi Kidokoro, et al. Plant Physiol. 2009 Dec;151(4):2046-2057. PMC2785984, F7
Pathway figure: A model of the regulation of DREB1 expression under circadian control
